RHEA:77595: 1-(9Z,12Z,15Z-octadecatrienoyl)-glycerol + (9Z)-octadecenoyl-CoA = 1-(9Z,12Z,15Z-octadecatrienoyl)-3-(9Z-octadecenoyl)-glycerol + CoA

Left side:
- 1-(9Z,12Z,15Z-octadecatrienoyl)-glycerol [1-α-linolenoylglycerol]: CHEBI:75610; formula C21H36O4, charge 0; SMILES CC/C=C\C/C=C\C/C=C\CCCCCCCC(=O)OCC(O)CO
- (9Z)-octadecenoyl-CoA [oleoyl-CoA(4−)]: CHEBI:57387; formula C39H64N7O17P3S, charge -4; SMILES CCCCCCCC/C=C\CCCCCCCC(=O)SCCNC(=O)CCNC(=O)[C@H](O)C(C)(C)COP(=O)([O-])OP(=O)([O-])OC[C@H]1O[C@@H](n2cnc3c(N)ncnc32)[C@H](O)[C@@H]1OP(=O)([O-])[O-]
Right side:
- 1-(9Z,12Z,15Z-octadecatrienoyl)-3-(9Z-octadecenoyl)-glycerol [1-linolenoyl-3-oleoylglycerol]: CHEBI:197408; formula C39H68O5, charge 0; SMILES CC/C=C\C/C=C\C/C=C\CCCCCCCC(=O)OCC(O)COC(=O)CCCCCCC/C=C\CCCCCCCC
- CoA [coenzyme A(4−)]: CHEBI:57287; formula C21H32N7O16P3S, charge -4; SMILES CC(C)(COP(=O)([O-])OP(=O)([O-])OC[C@H]1O[C@@H](n2cnc3c(N)ncnc32)[C@H](O)[C@@H]1OP(=O)([O-])[O-])[C@@H](O)C(=O)NCCC(=O)NCCS
Reaction SMILES (left to right): CC/C=C\C/C=C\C/C=C\CCCCCCCC(=O)OCC(O)CO.CCCCCCCC/C=C\CCCCCCCC(=O)SCCNC(=O)CCNC(=O)[C@H](O)C(C)(C)COP(=O)([O-])OP(=O)([O-])OC[C@H]1O[C@@H](N2C=NC3=C2N=CN=C3N)[C@H](O)[C@@H]1OP(=O)([O-])[O-]>>CC/C=C\C/C=C\C/C=C\CCCCCCCC(=O)OCC(O)COC(=O)CCCCCCC/C=C\CCCCCCCC.CC(C)(COP(=O)([O-])OP(=O)([O-])OC[C@H]1O[C@@H](N2C=NC3=C2N=CN=C3N)[C@H](O)[C@@H]1OP(=O)([O-])[O-])[C@@H](O)C(=O)NCCC(=O)NCCS
Status: approved, chemically balanced.
Specific form of: a 1-acylglycerol + an acyl-CoA = a 1,3-diacylglycerol + CoA (RHEA:77571)

Enzymes curated in Swiss-Prot (5 proteins, 3 organisms):
- Mus musculus (Mouse): Mogat2, 2-acylglycerol O-acyltransferase 2 (Q80W94; physiological direction left-to-right; experimental; PMID:12730219); Mogat1, 2-acylglycerol O-acyltransferase 1 (Q91ZV4; physiological direction left-to-right; curator inference; PMID:12621063)
- Bos taurus (Bovine): MOGAT1, 2-acylglycerol O-acyltransferase 1 (Q70VZ7; physiological direction left-to-right; by similarity)
- Homo sapiens (Human): MOGAT2, 2-acylglycerol O-acyltransferase 2 (Q3SYC2; physiological direction left-to-right; curator inference; PMID:12621063); MOGAT1, 2-acylglycerol O-acyltransferase 1 (Q96PD6; physiological direction left-to-right; by similarity)

Literature: PMID:12621063, PMID:12730219
